MNXR142715: reaction in the MetaNetX namespace

Reaction: 2 PMF [side 1] + 2 Ferrocytochrome [side 2] + Ubiquinone [side 2] = 2 PMF [side 2] + 2 Ferricytochrome c [side 2] + Ubiquinol [side 2]
Not balanced or not checked. Transport between compartments.

The same reaction in each source database:
- BiGG CYO1a: 2 H+ [extracellular] + 2 Ferrocytochrome c C42H53FeN8O6S2 [cytosol] + Ubiquinone [cytosol] = 2 H+ [cytosol] + 2 Ferricytochrome c C42H52FeN8O6S2 [cytosol] + Ubiquinol [cytosol]
